RHEA:23816: putrescine--2-oxoglutarate transaminase

Enzyme classification: EC 2.6.1.82, putrescine--2-oxoglutarate transaminase
Equation: putrescine + 2-oxoglutarate = 4-aminobutanal + L-glutamate
Left side:
- putrescine [1,4-butanediammonium]: CHEBI:326268; formula C4H14N2, charge 2; SMILES [NH3+]CCCC[NH3+]
- 2-oxoglutarate [2-oxoglutarate(2−)]: CHEBI:16810; formula C5H4O5, charge -2; SMILES O=C([O-])CCC(=O)C(=O)[O-]
Right side:
- 4-aminobutanal [4-ammoniobutanal]: CHEBI:58264; formula C4H10NO, charge 1; SMILES [NH3+]CCCC=O
- L-glutamate [L-glutamate(1−)]: CHEBI:29985; formula C5H8NO4, charge -1; SMILES [NH3+][C@@H](CCC(=O)[O-])C(=O)[O-]
Reaction SMILES (left to right): [NH3+]CCCC[NH3+].O=C([O-])CCC(=O)C(=O)[O-]>>[H]C(=O)CCC[NH3+].[NH3+][C@@H](CCC(=O)[O-])C(=O)[O-]
Status: approved, chemically balanced.
Gene Ontology function: GO:0019161 diamine:2-oxoglutarate transaminase activity
Cross-references: EcoCyc PUTTRANSAM-RXN; MetaCyc PUTTRANSAM-RXN; KEGG R01155
Comment: RHEA:23816 part of RHEA:12268
Specific form of: an alkane-alpha,omega-diamine + 2-oxoglutarate = an omega-aminoaldehyde + L-glutamate (RHEA:18217)

Literature: PMID:16023116, PMID:3510672, PMID:12617754
